EC 1.14.11.9: flavanone 3-dioxygenase (BRENDA) (part 4 of 4)
Reaction: a (2S)-flavan-4-one + 2-oxoglutarate + O2 = a (2R,3R)-dihydroflavonol + succinate + CO2

Protein in Nymphaea hybrid cultivar: F3H (V9P4H2) (var. St. Louis Gold) [Chaipanya 2017]
Natural substrates and products in Nymphaea hybrid cultivar: a (2S)-flavan-4-one + 2-oxoglutarate + O2 -> a (2R,3R)-dihydroflavonol + succinate + CO2 [Chaipanya 2017]
Function in Nymphaea hybrid cultivar: physiological function (F3H is a key regulator for the flavonoid biosynthesis pathway and plays a role in accumulation of anthocyanin pigments in the vacuole) [Chaipanya 2017]
Source tissue in Nymphaea hybrid cultivar: leaf (low expression level) [Chaipanya 2017]; petal [Chaipanya 2017]; stamen [Chaipanya 2017]
Variants in Nymphaea hybrid cultivar: method evaluation for RNAi-mediated silencing downregulation of F3H expression, introduction of RNAi gene-silencing vector, pJA8F3H, encoding a hairpin F3H RNA, to waterlily petals using the Agrobacterium tumefaciens strain GV3101 infiltration method, F3H expression is analysed at 1 and 3 days post infiltration semi-quantitative RT-PCR, showing that F3H expression is downregulated at 3 dpi in flowers tested of the red petal variety and purplish blue petal variety compared to controls. Vector pJA8F3H is efficient and can be used as a transformation vector to transiently suppress F3H expression in waterlily or lotus [Chaipanya 2017]
Cloning in Nymphaea hybrid cultivar: gene F3H, DNA and amino acid sequence determination and analysis, sequence comparisons and phylogenetic analysis, semi-quantitative RT-PCR enzyme expression analysis [Chaipanya 2017]
Names used in Nymphaea hybrid cultivar: F3H [Chaipanya 2017]; flavanone 3-hydroxylase [Chaipanya 2017]

Protein in Vitis vinifera: F3H (P41090) (L. cv. Cabernet Sauvignon) [Zheng 2009]
Activators (+) in Vitis vinifera: sugars induce anthocyanin accumulation and flavanone 3-hydroxylase expression in grape berries. Glucosamine and mannoheptulose, the specific inhibitors of hexokinase, block the activation induced by sugar on both anthocyanin accumulation and F3H expression [Zheng 2009]
Source tissue in Vitis vinifera: fruit [Zheng 2009]
Subunits in Vitis vinifera: x * 41000, SDS-PAGE [Zheng 2009]
Molecular weight in Vitis vinifera: 41000 Da (SDS-PAGE) [Zheng 2009]
Application in Vitis vinifera: agriculture (basis for further research on the control of berry skin color and wine quality) [Zheng 2009]
Names used in Vitis vinifera: F3H [Zheng 2009]; F3H protein [Zheng 2009]; flavanone 3-hydroxylase [Zheng 2009]

Protein in Sorghum bicolor: D2Y4P1 (two structural genes SbF3H1 and SbF3H2) [Liu 2010]
Function in Sorghum bicolor: metabolism (flavanone 3-hydroxylase converts flavanones to dihydroflavonols for anthocyanin biosynthesis) [Liu 2010]; in Sorghum seedlings, expression of the two F3H genes is either absent or strongly suppressed during the accumulation of 3-deoxyanthocyanidins [Liu 2010]; physiological function (flavanone 3-hydroxylase converts flavanones to dihydroflavonols for anthocyanin biosynthesis, F3H is a key flavonoid structural gene) [Liu 2010]
Expression in Sorghum bicolor: no induction of the SbF3H1 and SbF3H2 genes by methyljasmonate [Liu 2010]
Source tissue in Sorghum bicolor: seedling [Liu 2010]
Cloning in Sorghum bicolor: genes SbF3H1 and SbF3H2, semi-quantitative RT-PCR expression analysis of flavonoid structural genes in sorghum seedlings, overview. Complementation of Arabidopsis thaliana flavonoid mutants by genes SbF3H1 and SbF3H2, complementation analysis, overview [Liu 2010]
Names used in Sorghum bicolor: F3H [Liu 2010]; flavanone 3-hydroxylase [Liu 2010]

Protein in Punica granatum: A0A2U7NZN9 [Kaur 2020]
Function in Punica granatum: physiological function (the enzyme plays an important role in biosynthesis of flavonoids) [Kaur 2020]
Expression in Punica granatum: up-regulated (increase in transcript level of PgF3H with respect to the growth of the fruits) [Kaur 2020]
Source tissue in Punica granatum: flower [Kaur 2020]; fruit (increase in transcript level of PgF3H with respect to the growth of the fruits) [Kaur 2020]; leaf [Kaur 2020]
Names used in Punica granatum: flavanone 3-hydroxylase [Kaur 2020]; PgF3H [Kaur 2020]

Protein in Dahlia pinnata / Glandularia x hybrida / Streptocarpus hybrida / Zinnia elegans: enzyme is present in cyanic strain, absent in acyanic strain [Forkmann 1984]
Natural substrates and products in Dahlia pinnata / Glandularia x hybrida / Streptocarpus hybrida / Zinnia elegans: naringenin + 2-oxoglutarate + O2 -> (2R,3R)-dihydrokaempferol + succinate + CO2 (enzyme is involved in anthocyanin pathway) [Forkmann 1984]
Inhibitors (-) in Dahlia pinnata / Glandularia x hybrida / Streptocarpus hybrida / Zinnia elegans: diethyldithiocarbamate [Forkmann 1984]; EDTA [Forkmann 1984]; KCN [Forkmann 1984]
Localisation in Dahlia pinnata / Glandularia x hybrida / Streptocarpus hybrida / Zinnia elegans: soluble [Forkmann 1984]
Source tissue in Dahlia pinnata / Glandularia x hybrida / Streptocarpus hybrida / Zinnia elegans: flower [Forkmann 1984]

Protein in Citrus x paradisi: studied in [Pelt 2003]
Source tissue in Citrus x paradisi: flower bud (high level of mRNA expression) [Pelt 2003]; leaf (high level of expression in primary leaves of 32 day old seedlings) [Pelt 2003]; root [Pelt 2003]; stem [Pelt 2003]
Names used in Citrus x paradisi: flavanone 3-hydroxylase [Pelt 2003]

Protein in Petunia sp.: studied in [Pelt 2003]
Source tissue in Petunia sp.: flower bud (high level of mRNA expression) [Pelt 2003]; leaf (high level of expression in primary leaves of 65 day old seedlings) [Pelt 2003]; root (high level of expression in roots of 65 day old seedlings) [Pelt 2003]; stem [Pelt 2003]
Names used in Petunia sp.: flavanone 3-hydroxylase [Pelt 2003]

Protein in Boehmeria nivea: A0A411KYJ9 [Gao 2020]
Expression in Boehmeria nivea: up-regulated (the enzyme is significantly up-regulated in the roots of hydroponic Boehmeria nivea, and higher total flavonoids content in the hydroponic ramie roots is also observed) [Gao 2020]
Source tissue in Boehmeria nivea: root [Gao 2020]
pI in Boehmeria nivea: 5.6 (calculated from sequence) [Gao 2020]
Names used in Boehmeria nivea: BnF3H [Gao 2020]; flavanone 3-hydroxylase [Gao 2020]

Protein in Picea abies: A0A481V8E6 [Hammerbacher 2019]
Substrates and products in Picea abies: eriodictyol + 2-oxoglutarate + O2 -> dihydroquercetin + succinate + CO2 [Hammerbacher 2019]
Function in Picea abies: physiological function (the enzyme plays an important role in the biosynthesis of spruce phenolic defenses against bark beetles and their fungal associates. The enzyme forms a defensive product, taxifolin, which is also a metabolic precursor of another defensive product, catechin, which in turn synergizes the toxicity of taxifolin to the bark beetle associated fungus) [Hammerbacher 2019]
Expression in Picea abies: up-regulated (highly expressed after Endoconidiophora polonica infection) [Hammerbacher 2019]
Names used in Picea abies: F3H [Hammerbacher 2019]; flavanone-3-hydroxylase [Hammerbacher 2019]

Protein in Citrus sinensis: CitF3H (Q9ZWR0) [Miyahisa 2006]
Substrates and products in Citrus sinensis: naringenin + 2-oxoglutarate + O2 -> (2R,3R)-dihydrokaempferol + succinate + CO2 [Miyahisa 2006]
Cloning in Citrus sinensis: expressed in Escherichia coli strain BLR (DE3) [Miyahisa 2006]
Names used in Citrus sinensis: F3H [Miyahisa 2006]; flavanone 3beta-hydroxylase [Miyahisa 2006]

Protein in Camellia sinensis var. sinensis: F3H (Q6DV45) (cultivar Oolong No. 17) [Eungwanichayapant 2009]
Natural substrates and products in Camellia sinensis var. sinensis: involved in catechin biosynthesis [Eungwanichayapant 2009]
Source tissue in Camellia sinensis var. sinensis: leaf (mature) [Eungwanichayapant 2009]; shoot (higher accumulation) [Eungwanichayapant 2009]
Application in Camellia sinensis var. sinensis: F3H gene may be used as biomarker in tea breeding programs and genetic engineering to improve tea quality [Eungwanichayapant 2009]

Protein in Secale cereale: F3H-R1 (C7S853) (fragment; rye Imperial and Monstrous) [Khlestkina 2009]
Cloning in Secale cereale: expression in wheat-rye hybrids [Khlestkina 2009]
Names used in Secale cereale: F3H [Khlestkina 2009]; flavanone 3-hydroxylase [Khlestkina 2009]

Protein in Viola x wittrockiana: A0A024CDL3 (Mengdie) [Li 2014]
Function in Viola x wittrockiana: metabolism (the enzyme is involved in anthocyanin biosynthesis) [Li 2014]
Source tissue in Viola x wittrockiana: flower [Li 2014]; petal [Li 2014]

Protein in Camellia sinensis UPASI-10: F3H (Q6DV45) (from the tea garden at the CSIR-Institute of Himalayan Bioresource Technology, Palampur) [Mahajan 2014]
Natural substrates and products in Camellia sinensis UPASI-10: a (2S)-flavan-4-one + 2-oxoglutarate + O2 -> a (2R,3R)-dihydroflavonol + succinate + CO2 [Mahajan 2014]; eriodictyol + 2-oxoglutarate + O2 -> dihydroquercetin + succinate + CO2 [Mahajan 2014]; naringenin + 2-oxoglutarate + O2 -> dihydrokaempferol + succinate + CO2 [Mahajan 2014]

Protein in Antirrhinum majus: studied in [Forkmann 1981, Britsch 1993]
Localisation in Antirrhinum majus: soluble [Forkmann 1981]
Source tissue in Antirrhinum majus: flower [Forkmann 1981]

Protein in Sinapis alba: studied in [Takeda 1988]
Natural substrates and products in Sinapis alba: naringenin + 2-oxoglutarate + O2 -> (2R,3R)-dihydrokaempferol + succinate + CO2 (induction of the enzyme by light) [Takeda 1988]
Source tissue in Sinapis alba: seedling (enzyme shows a drastic increase in activity after illumination and reaches a maximum at the time of rapid anthocyanin accumulation) [Takeda 1988]

Protein in Callistephus chinensis / Dianthus caryophyllus: studied in [Britsch 1993]
Source tissue in Callistephus chinensis / Dianthus caryophyllus: flower bud [Britsch 1993]
Cloning in Callistephus chinensis / Dianthus caryophyllus: expression in a reticulocyte system [Britsch 1993]

Protein in Hordeum vulgare: studied in [Britsch 1993]
Subunits in Hordeum vulgare: x * 43600, calculation from nucleotide sequence [Britsch 1993]
Molecular weight in Hordeum vulgare: 43600 Da (x * 43600, calculation from nucleotide sequence) [Britsch 1993]

Protein in Rubus arcticus: cv. Mespi [Hukkanen 2008]
Source tissue in Rubus arcticus: leaf (detectable only in benzothiadiazole-treated plant) [Hukkanen 2008]
Names used in Rubus arcticus: flavanone-3-hydroxylase [Hukkanen 2008]

Protein in x Ascocenda NK-2012: J9QYL0 (var. Subun) [Khumkarjorn 2017]
Natural substrates and products in x Ascocenda NK-2012: a (2S)-flavan-4-one + 2-oxoglutarate + O2 -> a (2R,3R)-dihydroflavonol + succinate + CO2 [Khumkarjorn 2017]; naringenin + 2-oxoglutarate + O2 -> dihydrokaempferol + succinate + CO2 [Khumkarjorn 2017]

Protein in Medicago sativa: studied in [Charrier 1995]
Source tissue in Medicago sativa: flower [Charrier 1995]

Protein in Solanum lycopersicum Suzanne: structural gene F3H [Lovdal 2010]
Natural substrates and products in Solanum lycopersicum Suzanne: naringenin + 2-oxoglutarate + O2 -> dihydrokaempferol + succinate + CO2 [Lovdal 2010]

Protein in no activity in Actinidia deliciosa: green-fleshed cultivar Hayward; kiwi fruit, cultivar Hayward, ripe fruit and leaves [Halbwirth 2009]

References:
[Forkmann 1981] Forkmann, G.; Stotz, G. Genetic control of flavanone 3-hydroxylase activity and flavonoid 3'-hydroxylase activity in Antirrhinum majus (Snapdragon) (1981), Z. Naturforsch. C, 36, 411-416.
[Takeda 1988] Takeda, K.; Fischer, D.; Grisebach, H. Anthocyanin composition of Sinapis alba, light induction of enzymes and biosynthesis (1988), Phytochemistry, 27, 1351-1353.
[Forkmann 1984] Forkmann, G.; Stotz, G. Selection and characterisation of flavanone 3-hydroxylase mutants of Dahlia, Streptocarpus, Verbena and Zinnia (1984), Planta, 161, 261-265.
[Charrier 1995] Charrier, B.; Coronado, C.; Kondorosi, A.; Ratet, P. Molecular characterization and expression of alfalfa (Medicago sativa L.) flavanone-3-hydroxylase and dihydroflavonol-4-reductase encoding genes (1995), Plant Mol. Biol., 29, 773-786.
[Britsch 1993] Britsch, L.; Dedio, J.; Saedler, H.; Forkmann, G. Molecular characterization of flavanone 3 beta-hydroxylases. Consensus sequence, comparison with related enzymes and the role of conserved histidine residues (1993), Eur. J. Biochem., 217, 745-754.
[Pelt 2003] Pelt, J.L.; Downes, W.A.; Schoborg, R.V.; McIntosh, C.A. Flavanone 3-hydroxylase expression in Citrus paradisi and Petunia hybrida seedlings (2003), Phytochemistry, 64, 435-444.
[Miyahisa 2006] Miyahisa, I.; Funa, N.; Ohnishi, Y.; Martens, S.; Moriguchi, T.; Horinouchi, S. Combinatorial biosynthesis of flavones and flavonols in Escherichia coli (2006), Appl. Microbiol. Biotechnol., 71, 53-58.
[Halbwirth 2009] Halbwirth, H.; Waldner, I.; Miosic, S.; Ibanez, M.; Costa, G.; Stich, K. Measuring flavonoid enzyme activities in tissues of fruit species (2009), J. Agric. Food Chem., 57, 4983-4987.
[Khlestkina 2009] Khlestkina, E.K.; Tereshchenko, O.Y.; Salina, E.A. Anthocyanin biosynthesis genes location and expression in wheat-rye hybrids (2009), Mol. Genet. Genomics, 282, 475-485.
[Hukkanen 2008] Hukkanen, A.; Kokko, H.; Buchala, A.; Haeyrinen, J.; Kaerenlampi, S. Benzothiadiazole affects the leaf proteome in arctic bramble (Rubus arcticus) (2008), Mol. Plant Pathol., 9, 799-808.
[Zheng 2009] Zheng, Y.; Tian, L.; Liu, H.; Pan, Q.; Zhan, J.; Huang, W. Sugars induce anthocyanin accumulation and flavanone 3-hydroxylase expression in grape berries (2009), Plant Growth Regul., 58, 251-260.
[Eungwanichayapant 2009] Eungwanichayapant, P.D.; Popluechai, S. Accumulation of catechins in tea in relation to accumulation of mRNA from genes involved in catechin biosynthesis (2009), Plant Physiol. Biochem., 47, 94-97.
[Lovdal 2010] Lovdal, T.; Olsen, K.M.; Slimestad, R.; Verheul, M.; Lillo, C. Synergetic effects of nitrogen depletion, temperature, and light on the content of phenolic compounds and gene expression in leaves of tomato (2010), Phytochemistry, 71, 605-613.
[Liu 2010] Liu, H.; Du, Y.; Chu, H.; Shih, C.H.; Wong, Y.W.; Wang, M.; Chu, I.K.; Tao, Y.; Lo, C. Molecular dissection of the pathogen-inducible 3-deoxyanthocyanidin biosynthesis pathway in sorghum (2010), Plant Cell Physiol., 51, 1173-1185.
[Li 2014] Li, Q.; Wang, J.; Sun, H.Y.; Shang, X. Flower color patterning in pansy (Viola x wittrockiana Gams.) is caused by the differential expression of three genes from the anthocyanin pathway in acyanic and cyanic flower areas (2014), Plant Physiol. Biochem., 84, 134-141 .
[Chaipanya 2017] Chaipanya, C.; Saetiew, K.; Arunyanart, S.; Parinthawong, N. Isolation and expression analysis of the flavanone 3-hydroxylase genes in lotus (Nelumbo nucifera Gaertn.), waterlily (Nymphaea sp.) and transient silencing in waterlily (2017), Chiang Mai J. Sci., 44, 427-437 .
[Khumkarjorn 2017] Khumkarjorn, N.; Thanonkeo, S.; Yamada, M.; Thanonkeo, P. Cloning and expression analysis of a flavanone 3-hydroxylase gene in Ascocenda orchid (2017), J. Plant Biochem. Biotechnol., 26, 179-190 .
[Mahajan 2014] Mahajan, M.; Yadav, S.K. Overexpression of a tea flavanone 3-hydroxylase gene confers tolerance to salt stress and Alternaria solani in transgenic tobacco (2014), Plant Mol. Biol., 85, 551-573 .
[Gao 2020] Gao, G.; Chen, P.; Chen, J.; Chen, K.; Xiong, H.; Yu, C.; Zhu, A. Expression profile of genes involved in ramie flavonoids biosynthesis pathway and regulation of flavanone 3-hydroxylase (BnF3H) in response to aquatic environment (2020), Acta Physiol. Plant., 42, 60 .
[Hammerbacher 2019] Hammerbacher, A.; Kandasamy, D.; Ullah, C.; Schmidt, A.; Wright, L.P.; Gershenzon, J. Flavanone-3-hydroxylase plays an important role in the biosynthesis of spruce phenolic defenses against bark beetles and their fungal associates (2019), Front. Plant Sci., 10, 208 .
[Kaur 2020] Kaur, R.; Aslam, L.; Kapoor, N.; Mahajan, R. Identification and comparative expression analysis of chalcone synthase, flavanone 3-hydroxylase and dihydroflavonol 4-reductase genes in wild pomegranate (Punica granatum L.) organs (2020), Rev. Bras. Bot., 43, 883-896 .